RHEA:32643: lupanine 17-hydroxylase (cytochrome c)

Enzyme classification: EC 1.17.2.2, lupanine 17-hydroxylase (cytochrome c)
Equation: lupanine + 2 Fe(III)-[cytochrome c] + H2O = 17-hydroxylupanine + 2 Fe(II)-[cytochrome c] + 2 H(+)
Left side:
- lupanine [lupanine(1+)]: CHEBI:64261; formula C15H25N2O, charge 1; SMILES O=C1CCC[C@@H]2[C@H]3C[C@@H](CN12)[C@@H]1CCCC[NH+]1C3
- H2O [water]: CHEBI:15377; formula H2O, charge 0; SMILES O
- 2 x Fe(III)-[cytochrome c]: GENERIC:14399; reactive part Fe(3+) (CHEBI:29034)
Right side:
- 17-hydroxylupanine [17-hydroxylupanine(1+)]: CHEBI:64262; formula C15H25N2O2, charge 1; SMILES O=C1CCC[C@@H]2[C@H]3C[C@@H](CN12)[C@@H]1CCCC[NH+]1C3O
- 2 x Fe(II)-[cytochrome c]: GENERIC:10350; reactive part Fe(2+) (CHEBI:29033)
- 2 x H(+) [hydron]: CHEBI:15378; formula H, charge 1; SMILES [H+]
Reaction SMILES (left to right): [H][C@]12C[NH+]3CCCC[C@@]3([H])[C@]([H])(CN3C(=O)CCC[C@@]31[H])C2.[Fe+3].[Fe+3].[H]O[H]>>[H][C@@]12CN3C(=O)CCC[C@]3([H])[C@@]([H])(C1)C(O)[NH+]1CCCC[C@]12[H].[Fe+2].[Fe+2].[H+].[H+]
Status: approved, chemically balanced.
Cross-references: KEGG R09938; MetaCyc RXN-12887

Enzymes curated in Swiss-Prot (1 proteins, 1 organisms):
- Pseudomonas sp: luh, Lupanine 17-hydroxylase [cytochrome c] (Q934G0)

Literature: PMID:12686118, PMID:1656935
